Module: PTS system, fructose-specific II component
KEGG module M00304
Class: Structural complex > Environmental information processing > Phosphotransferase system (PTS)
This entry has been withdrawn from the current release.

[Required orthologs, block by block]
1. complex of fructose PTS system EIIA component (levD, K11194) + fructose PTS system EIIB component (levE, K11195) + fructose PTS system EIIC component (levF, K11196) + fructose PTS system EIID component (levG, K02771)

[Logical definition]
K11194+K11195+K11196+K02771

[Pathways]
* Fructose and mannose metabolism (map00051)
* Phosphotransferase system (PTS) (map02060)

[References]
* Martin-Verstraete I et al. Levanase operon of Bacillus subtilis includes a fructose-specific phosphotransferase system regulating the expression of the operon. J Mol Biol 214:657-71 (1990) PMID:2117666
* Kristich CJ et al. The conserved cytoplasmic module of the transmembrane chemoreceptor McpC mediates carbohydrate chemotaxis in Bacillus subtilis. Mol Microbiol 47:1353-66 (2003) doi:10.1046/j.1365-2958.2003.03375.x
